cilium axoneme
Organism: Homo sapiens
Source: Ramilowski location, location

Members (29):
ARL6, B9D1, B9D2, CCDC39, CCSAP, CYS1, DNAH1, DNAH10, DNAH11, DNAH12, DNAH14, DNAH17, DNAH2, DNAH3, DNAH5, DNAH7, DNAH9, DNAI1, INPP5E, LCA5, NPHP1, RP1L1, RPGR, RPGRIP1L, RSPH4A, RSPH9, TEKT1, TEKT2, TPGS1